vasopressin
Type: peptide, approved drug

Targets:
1. OT receptor [OXTR] (agonist, partial agonist; pKi 7.3-9.3; human; PMID 12446593, 15084136, 10519430, 7774575, 11337500, 16158071, 7475979, 8955347)
2. V1A receptor [Avpr1a] (agonist, full agonist; pKi 8.4; rat; PMID 7774575)
3. V1A receptor [AVPR1A] (agonist, full agonist; pKi 8.5-9.3; human; PMID 8106369, 9884074, 9334232, 10780976, 9322919, 12446593, 9459574, 15084136, 9264324, 10866830, 9864265, 10519430)
4. V1B receptor [Avpr1b] (agonist, full agonist; pKi 9.9; rat; PMID 9264324)
5. V1B receptor [AVPR1B] (agonist, full agonist; pKi 9.0-9.5; human; PMID 9884074, 10780976, 9322919, 12446593, 9459574, 15084136, 9264324, 9864265, 10519430, 16158071)
6. V2 receptor [AVPR2] (agonist, full agonist; pKi 7.9-9.1; human; PMID 9884074, 10780976, 9322919, 12446593, 9459574, 15084136, 9264324, 9864265, 10519430, 7774575, 11012895)